L-histidine biosynthesis in Methanococcoides burtonii (strain DSM 6242 / NBRC 107633 / OCM 468 / ACE-M)

Class: Amino-acid biosynthesis

Sub-pathway: L-histidine from 5-phospho-alpha-D-ribose 1-diphosphate
Step 1 of 9: ATP phosphoribosyltransferase, gene hisG (Mbur_1331), UniProt Q12WC7, EC 2.4.2.17
  1-(5-phospho-beta-D-ribosyl)-ATP + diphosphate = 5-phospho-alpha-D-ribose 1-diphosphate + ATP [RHEA:18473]
  Cofactors: Mg(2+)
  Regulation: Feedback inhibited by histidine.
  Location: Cytoplasm
  Evidence for the pathway: by sequence model
Step 2 of 9: Phosphoribosyl-ATP pyrophosphatase, gene hisE (Mbur_1885), UniProt Q12UV8, EC 3.6.1.31
  1-(5-phospho-beta-D-ribosyl)-ATP + H2O = 1-(5-phospho-beta-D-ribosyl)-5'-AMP + diphosphate + H(+) [RHEA:22828]
  Location: Cytoplasm
  Evidence for the pathway: by sequence model
Step 3 of 9: Phosphoribosyl-AMP cyclohydrolase, gene hisI (Mbur_1790), UniProt Q12V48, EC 3.5.4.19
  1-(5-phospho-beta-D-ribosyl)-5'-AMP + H2O = 1-(5-phospho-beta-D-ribosyl)-5-[(5-phospho-beta-D-ribosylamino)methylideneamino]imidazole-4-carboxamide [RHEA:20049]
  Cofactors: Mg(2+), Zn(2+)
  Location: Cytoplasm
  Evidence for the pathway: by sequence model
Step 4 of 9: 1-(5-phosphoribosyl)-5-[(5-phosphoribosylamino)methylideneamino] imidazole-4-carboxamide isomerase, gene hisA (Mbur_1332), UniProt Q12WC6, EC 5.3.1.16
  1-(5-phospho-beta-D-ribosyl)-5-[(5-phospho-beta-D-ribosylamino)methylideneamino]imidazole-4-carboxamide = 5-[(5-phospho-1-deoxy-D-ribulos-1-ylimino)methylamino]-1-(5-phospho-beta-D-ribosyl)imidazole-4-carboxamide [RHEA:15469]
  Location: Cytoplasm
  Evidence for the pathway: by sequence model
Step 5 of 9: Imidazole glycerol phosphate synthase subunit HisF, gene hisF (Mbur_1857), UniProt Q12UY6, EC 4.3.2.10
  5-[(5-phospho-1-deoxy-D-ribulos-1-ylimino)methylamino]-1-(5-phospho-beta-D-ribosyl)imidazole-4-carboxamide + L-glutamine = D-erythro-1-(imidazol-4-yl)glycerol 3-phosphate + 5-amino-1-(5-phospho-beta-D-ribosyl)imidazole-4-carboxamide + L-glutamate + H(+) [RHEA:24793]
  Location: Cytoplasm
  Evidence for the pathway: by sequence model
Step 6 of 9: Imidazoleglycerol-phosphate dehydratase, gene hisB (Mbur_1333), UniProt Q12WC5, EC 4.2.1.19
  D-erythro-1-(imidazol-4-yl)glycerol 3-phosphate = 3-(imidazol-4-yl)-2-oxopropyl phosphate + H2O [RHEA:11040]
  Location: Cytoplasm
  Evidence for the pathway: by sequence model
Step 7 of 9: Histidinol-phosphate aminotransferase, gene hisC (Mbur_2203), UniProt Q12U08, EC 2.6.1.9
  L-histidinol phosphate + 2-oxoglutarate = 3-(imidazol-4-yl)-2-oxopropyl phosphate + L-glutamate [RHEA:23744]
  Cofactors: pyridoxal 5'-phosphate
  Evidence for the pathway: by sequence model
